Dietary polyphenols on cancer cell pyroptosis and the tumor immune microenvironment
Regulation of dietary polyphenols on cancer cell pyroptosis and the tumor immune microenvironment. Xiaoxia Huang, et al. Front Nutr. 2022;9:974896. PMC9453822, F2

The interaction between antitumor cells, immunosuppressive cells and tumor cells. a: ADCC/apoptosis/pyroptosis; b: IFN-γ, TNF-α: anti-proliferative, anti-angiogenic, pro-apoptosis; c: TGF-β, IL-10, IL-35, GZMB, perforin; d: TGF-β, IL-10, IL-35, GZMB, perforin, CTLA-4, PD-1; e: PD-L1↑, HIF-1α↑, TGF-β, IL-10, CCL4, CCL5; f: IFN-γ: induce activation; g: IFN-γ, LTα, IL-2; h: M2a: IL-4, IL-13; M2b: immune complex with IL-1β/LPS; M2c: IL-10, TGF-β; IL-6, LIF; i: dual blockade of PI3K-γ pathway and CSF-1/CSF-1R; CD40 agonist; j: pro-proliferative, pro-invasion, pro-metastasis, angiogenesis; k: IL-4 → IFN-γ↓; l: MHCI↓ → escape; m: PD-1/PD-L1 → hijack; miR-214 → proliferation; n: cytokine↓; degranulation↓; metabolism↓; mTOR signal↓. ADCC, antibody-dependent cell-mediated cytotoxicity; TGF-β, transforming growth factor-β; CTLA-4, cytotoxic T lymphocyte-associated antigen-4; LIF, leukemia inhibitory; CSF-1, colony-stimulating factor 1 factor; mTOR, mammalian target of rapamycin.

Candidate Homo sapiens genes, from OCR of the figure and alias matching: CCL22, STAT3, TAM, CXCL12
Candidate Mus musculus genes, from OCR of the figure and alias matching: Ccl22, Stat3, Cxcl12
